Organism: Homo sapiens
Source: miRTarBase
Content: experimentally tested microRNA to target interactions; genes are those of the organism named

Weak evidence from HITS-CLIP, PMID 19536157 (11):
TBC1D16 HEBP2 BCL2L13 RAB3C MSH3 ARPC2 PEX11A PCLAF ZNF236 DUSP3 MTPN

Weak evidence from HITS-CLIP, PMID 23313552 (12):
ETV3, FKBP14, GSR, IGSF9B, KLB, LINC00632, SELENOI, TENT4B, TLCD2, TRAF3IP2, WDR41, WDR59

Weak evidence from HITS-CLIP, PMID 23824327 (32):
ANKRD62 AQR CD99 CFAP298 CSNK2A1 CTNNBL1 CYB5D1 HM13 HMGA1 HYPK IDE ILRUN ISG20L2 MGAT5 PDLIM5 PNRC1 PRKD2 RDH13 RESF1 RNF14 SIGLEC11 SLC35E4 STAT3 SUN2 TCHP
TTC38 WNT9A YIPF4 ZDHHC14 ZKSCAN2 ZNF417 ZNF454

Weak evidence from PAR-CLIP, HITS-CLIP, PMID 21572407 (1):
- KDELR1 (KDEL endoplasmic reticulum protein retention receptor 1)

Weak evidence from PAR-CLIP, PMID 20371350 (2):
- YWHAE (tyrosine 3-monooxygenase/tryptophan 5-monooxygenase activation protein epsilon)
- ZBTB18 (zinc finger and BTB domain containing 18)

Weak evidence from PAR-CLIP, PMID 21572407 (7):
ACTB ADH5 CSTF2T MYO1C PDE4C RABAC1 SMURF2

Weak evidence from PAR-CLIP, PMID 22012620 (5):
- DROSHA (drosha ribonuclease III)
- PLGRKT (plasminogen receptor with a C-terminal lysine)
- SPTLC2 (serine palmitoyltransferase long chain base subunit 2)
- SYNGR1 (synaptogyrin 1)
- TTR (transthyretin)

Weak evidence from PAR-CLIP, PMID 22100165 (1):
- ZNF439 (zinc finger protein 439)

Weak evidence from PAR-CLIP, PMID 22291592 (2):
PRLR, SLC36A1

Weak evidence from PAR-CLIP, PMID 23446348 (27):
- GTPBP10 (GTP binding protein 10)
- CYP20A1 (cytochrome P450 family 20 subfamily A member 1)
- NPFFR1 (neuropeptide FF receptor 1)
- DNAJB6 (DnaJ heat shock protein family (Hsp40) member B6)
- PEX26 (peroxisomal biogenesis factor 26)
- DSTYK (dual serine/threonine and tyrosine protein kinase)
- TYRO3 (TYRO3 protein tyrosine kinase)
- ZNF354B (zinc finger protein 354B)
- NTMT1 (N-terminal Xaa-Pro-Lys N-methyltransferase 1)
- SLC25A16 (solute carrier family 25 member 16)
- RSL1D1 (ribosomal L1 domain containing 1)
- RPL23 (ribosomal protein L23)
- SLC16A13 (solute carrier family 16 member 13)
- ITPK1 (inositol-tetrakisphosphate 1-kinase)
- ZNF865 (zinc finger protein 865)
- C15orf40 (chromosome 15 open reading frame 40)
- ST13 (ST13 Hsp70 interacting protein)
- BRCA1 (BRCA1 DNA repair associated)
- NDUFV3 (NADH:ubiquinone oxidoreductase subunit V3)
- CD36 (CD36 molecule (CD36 blood group))
- MFN1 (mitofusin 1)
- HINFP (histone H4 transcription factor)
- DARS2 (aspartyl-tRNA synthetase 2, mitochondrial)
- RAB42 (RAB42, member RAS oncogene family)
- NUP93 (nucleoporin 93)
- RAB11FIP4 (RAB11 family interacting protein 4)
- SLC35F6 (solute carrier family 35 member F6)

Weak evidence from PAR-CLIP, PMID 23592263 (13):
ADORA2B, CAD, DNAJC10, FOS, GPRIN3, MAP2K6, RAD51, RNF141, SACK1G, SOCS7, THAP1, UCHL5, ZYG11B

Weak evidence from PAR-CLIP, PMID 23708386 (1):
TAB3

Weak evidence from PAR-CLIP, PMID 24398324 (1):
- ACVR1B (activin A receptor type 1B)

Weak evidence from PAR-CLIP, PMID 26701625 (7):
- CDK2 (cyclin dependent kinase 2)
- KLHL21 (kelch like family member 21)
- NKD1 (NKD inhibitor of Wnt signaling pathway 1)
- PELP1 (proline, glutamate and leucine rich protein 1)
- SLC37A2 (solute carrier family 37 member 2)
- TNPO2 (transportin 2)
- VKORC1L1 (vitamin K epoxide reductase complex subunit 1L1)

Weak evidence from PAR-CLIP, PMID 27292025 (7):
ALDH6A1, CHPF, DPM2, FKTN, METTL2B, PAK4, PCYOX1

microRNA: hsa-miR-6872-3p
